Reaction: L-homocysteine (MNXM123) + pyruvate (MNXM23) + NH4(+) (MNXM729302) = cystathionine (MNXM729662) + H2O (WATER)
Mass and charge balanced.
Compounds:
- L-homocysteine (MNXM123; chebi:58199), C4H9NO2S, charge 0, SMILES [NH3+][C@@H](CCS)C(=O)[O-]
- pyruvate (MNXM23; chebi:15361), C3H3O3, charge -1, SMILES CC(=O)C(=O)[O-]
- NH4(+) (MNXM729302; chebi:28938), H4N, charge 1, SMILES [H][N+]([H])([H])[H]
- cystathionine (MNXM729662; chebi:17755), C7H14N2O4S, charge 0, SMILES NC(CCSCC(N)C(=O)O)C(=O)O
- H2O (WATER; mnx:WATER), H2O, charge 0, SMILES [H]O[H]

The same reaction in each source database:
- SABIO-RK: H2O + Cystathionine = Pyruvate + NH3 + L-Homocysteine

Names: cystathionine gamma-lyase; dimethylpropiothetin dethiomethylase
EC numbers: 4.4.1.1 (cystathionine gamma-lyase); 4.4.1.3 (dimethylpropiothetin dethiomethylase)
Source identifiers: SABIO-RK 1500
MetaNetX MNXR151504
